L-proline biosynthesis in Bacillus cereus (strain Q1)

Class: Amino-acid biosynthesis

Sub-pathway: L-glutamate 5-semialdehyde from L-glutamate
Step 1 of 2: Glutamate 5-kinase, gene proB (BCQ_2810), UniProt B9J499, EC 2.7.2.11
  L-glutamate + ATP = L-glutamyl 5-phosphate + ADP [RHEA:14877]
  Location: Cytoplasm
  Evidence for the pathway: by sequence model
Step 2 of 2: Gamma-glutamyl phosphate reductase, gene proA (BCQ_2809), UniProt B9J498, EC 1.2.1.41
  L-glutamate 5-semialdehyde + phosphate + NADP(+) = L-glutamyl 5-phosphate + NADPH + H(+) [RHEA:19541]
  Location: Cytoplasm
  Function: Catalyzes the NADPH-dependent reduction of L-glutamate 5-phosphate into L-glutamate 5-semialdehyde and phosphate. The product spontaneously undergoes cyclization to form 1-pyrroline-5-carboxylate.
  Evidence for the pathway: by sequence model

Sub-pathway: L-glutamate 5-semialdehyde from L-ornithine
Step 1 of 1: Ornithine aminotransferase, gene rocD (BCQ_1211), UniProt B9ITF9, EC 2.6.1.13
  a 2-oxocarboxylate + L-ornithine = L-glutamate 5-semialdehyde + an L-alpha-amino acid [RHEA:13877]
  Cofactors: pyridoxal 5'-phosphate
  Location: Cytoplasm
  Function: Catalyzes the interconversion of ornithine to glutamate semialdehyde.
  Evidence for the pathway: by sequence model
